Pathway figure: Hibernating South American marsupial, Dromiciops gliroides, displays torpor-sensitive microRNA expression patterns
Paper: The hibernating South American marsupial, Dromiciops gliroides, displays torpor-sensitive microRNA expression patterns. Hanane Hadj-Moussa, et al. Sci Rep. 2016;6:24627. PMC4835794, Figure 3
Candidate Homo sapiens genes, from OCR of the figure and alias matching: IGF1, IRS1, MAPK1, STRADA, CAB39, TSC1, PRKAA1, TSC2, PDPK1, AKT3, RHEB, EIF4B, BRAF, HIF1A

Caption: Predicted target genes (grey boxes) and their putative miRNA regulators (green bars indicate increased miRNA expression and red bars indicate decreased miRNA expression during torpor) are shown in the context of a simplified Akt/mTOR signalling pathway. Genes in white boxes were not predicted targets of the eleven differentially expressed miRNAs in skeletal muscle.
